Pathway figure: A general diagram showing the physiological basis responsible for the NPC1 gene-nutrient interaction that promotes weight gain and susceptibility to obesity
Paper: Gene-nutrient interactions and susceptibility to human obesity. Joseph J. Castillo, et al. Genes Nutr. 2017;12:29. PMC5663124, Fig. 2

Caption: A general diagram showing the physiological basis responsible for the NPC1 gene-nutrient interaction that promotes weight gain and susceptibility to obesity. Mouse model tissues (liver and adipose) and fibroblasts grown in culture indicate (i) increased glycolysis (oxidation of glucose and conversion to pyruvate in the cytoplasm), (ii) decreased oxidative metabolism (conversion of pyruvate to acetyl-CoA and condensation with oxaloacetate to produce citrate in the mitochondria), (iii) increased lipogenesis pathway (transport of citrate from the mitochondria and conversion to acetyl-CoA and malonyl-CoA for lipid (cholesterol and fatty acid) synthesis in the cytoplasm), and (iv) decreased lipolysis pathway (transport of fatty acid from the cytoplasm and conversion of fatty acid to acetyl-CoA in the mitochondria)
